CD22 (CD22 molecule)
Signalling relations curated in SPIKE. Organism: Homo sapiens.

Upstream: LYN activates (+) CD22 by phosphorylation [Cornall 1998, PMID 9586639]
Interacts with: LCP2 [PMID 15668918]; LYN (Y2H) [PMID 17145710]; AP2M1 (IP) [PMID 16713569]; IGHM [PMID 14688345]; INPP5D [PMID 10748054]; PLCG1 (Y2H) [PMID 8627166, 17145710]; PIK3R1 (Y2H) [PMID 17145710]; PTPN6 (Y2H) [PMID 7618087, 8627166, 17145710]; ATP2B4 [PMID 15133509]; GRB2 [PMID 10748054]; SYK (Y2H) [PMID 12393534, 17145710]; SHC1 [PMID 10748054]